Kinetic measurements of one enzymatic reaction
Entamoeba histolytica: phosphoglycerate kinase (GTP) (EC 2.7.2.10).
  reverse direction; rate law Michaelis-Menten; recombinant; pH 7, 37 °C; concentration(GDP) 0 to 0.004 M, Vmax 0.0006833 ± 0.0003 mol s^-1 g^-1, Km(GDP) 7e-05 ± 3e-05 M
  forward direction; rate law Michaelis-Menten; recombinant; pH 7, 37 °C; concentration(GTP) 0 to 0.006 M, Vmax 7.5e-05 ± 1e-05 mol s^-1 g^-1, concentration(3-Phospho-D-glycerate) 0.006 M, Km(GTP) 1.6e-05 ± 1e-05 M
  reverse direction; rate law Michaelis-Menten; recombinant; pH 7, 37 °C; Km(GDP) 0.000112 ± 2e-05 M, Vmax/Km(GDP) 121.7 l g^-1 s^-1, concentration(GDP) 0 to 0.004 M, Vmax 0.01367 ± 0.001983 mol s^-1 g^-1
  forward direction; rate law Michaelis-Menten; recombinant; pH 7, 37 °C; Km(GTP) 0.000151 ± 1.4e-05 M, Vmax/Km(GTP) 12 l g^-1 s^-1, concentration(3-Phospho-D-glycerate) 0.006 M, concentration(GTP) 0 to 0.006 M, Vmax 0.0018 ± 0.0002 mol s^-1 g^-1
  forward direction; rate law Michaelis-Menten; recombinant; pH 7, 37 °C; Km(3-Phospho-D-glycerate) 0.000547 M
Entamoeba histolytica: phosphoglycerate kinase (EC 2.7.2.3).
  forward direction; rate law Michaelis-Menten; recombinant; pH 7, 37 °C; Km(GTP) 7.5e-05 M, kcat 136 s^-1, kcat/Km(GTP) 1.8e-06 M^-1 s^-1, Vmax 0.00145 mol s^-1 g^-1, concentration(GTP) 5e-05 to 0.001 M, concentration(3-Phospho-D-glycerate) 0.002 M
  reverse direction; rate law Michaelis-Menten; recombinant; pH 7, 37 °C; kcat 984 s^-1, Vmax 0.01047 ± 0.00085 mol s^-1 g^-1, kcat/Km(GDP) 3.4e-06 M^-1 s^-1, Km(GDP) 0.000292 ± 9.6e-05 M, concentration(GDP) 2e-05 to 0.002 M, concentration(3-Phospho-D-glyceroyl phosphate) 0.003 M
Entamoeba histolytica: phosphoglycerate kinase (EC 2.7.2.3), EHI_188180 (C4M192). Source: Glycolysis in Entamoeba histolytica (PMID 15794763).
  forward direction; rate law Michaelis-Menten; recombinant; pH 6, 37 °C; Km(GTP) 6.1e-05 M, concentration(3-Phospho-D-glycerate) 0.002 M, Vmax 0.001033 mol s^-1 g^-1, concentration(GTP) 5e-05 to 0.001 M, kcat 97 s^-1, kcat/Km(GTP) 1.6e-06 M^-1 s^-1
  reverse direction; rate law Michaelis-Menten; recombinant; pH 6, 37 °C; kcat 437 s^-1, concentration(GDP) 2e-05 to 0.002 M, kcat/Km(GDP) 1.1e-05 M^-1 s^-1, Vmax 0.00465 ± 0.0015 mol s^-1 g^-1, Km(GDP) 4e-05 ± 2.6e-05 M, concentration(3-Phospho-D-glyceroyl phosphate) 0.003 M
Oryctolagus cuniculus: phosphoglycerate kinase (EC 2.7.2.3).
  forward direction; pH 7.5; Km(GTP) 0.00017 M, Vmax 0.006333 mol s^-1 g^-1
Saccharomyces cerevisiae: phosphoglycerate kinase (EC 2.7.2.3).
  forward direction; pH 7.5; Vmax 0.005667 mol s^-1 g^-1, Km(GTP) 0.00017 M
  reverse direction; rate law Michaelis-Menten; recombinant; pH 7, 37 °C; concentration(GDP) 0 to 0.004 M, Km(GDP) 0.00037 ± 0.00015 M, Vmax 0.0006333 ± 3.333e-05 mol s^-1 g^-1
  forward direction; rate law Michaelis-Menten; recombinant; pH 7, 37 °C; concentration(GTP) 0 to 0.006 M, concentration(3-Phospho-D-glycerate) 0.009 M, Km(GTP) 6e-05 ± 1e-05 M, Vmax 6.667e-05 ± 5e-06 mol s^-1 g^-1

Reaction: GTP + 3-Phospho-D-glycerate <-> GDP + 3-Phospho-D-glyceroyl phosphate (SABIO-RK)